A KEGG ortholog group

[Reactions catalysed]
Sarcosine + H2O + Oxygen <=> Glycine + Formaldehyde + Hydrogen peroxide (R00610)
Sarcosine + Tetrahydrofolate + Oxygen <=> Glycine + 5,10-Methylenetetrahydrofolate + Hydrogen peroxide (R12967)

[Pathways]
Glycine, serine and threonine metabolism (map00260)
Metabolic pathways (map01100)

[Modules]
Betaine degradation, bacteria, betaine => pyruvate (M00975)

[Functional classification]
Enzymes > 1. Oxidoreductases > 1.5  Acting on the CH-NH group of donors > 1.5.3  With oxygen as acceptor > 1.5.3.1  sarcosine oxidase (formaldehyde-forming)
Enzymes > 1. Oxidoreductases > 1.5  Acting on the CH-NH group of donors > 1.5.3  With oxygen as acceptor > 1.5.3.24  sarcosine oxidase (5,10-methylenetetrahydrofolate-forming)

This ortholog is sarcosine oxidase, subunit alpha.
KEGG ortholog K00302
Symbol: soxA
EC: 1.5.3.24, 1.5.3.1

[Genes in model organisms]
Pseudomonas aeruginosa PAO1: soxA

[Cross-references]
COG: COG0404 COG0446
GO: 0008115

[References]
Chlumsky LJ et al. Sequence analysis of sarcosine oxidase and nearby genes reveals homologies with key enzymes of folate one-carbon metabolism. J Biol Chem 270:18252-9 (1995) PMID:7543100
Eschenbrenner M et al. Organization of the multiple coenzymes and subunits and role of the covalent flavin link in the complex heterotetrameric sarcosine oxidase. Biochemistry 40:5352-67 (2001) doi:10.1021/bi010101p
